CLEC5A: pathway-derived functional interactions
Reactome functional interaction network. Organism: Homo sapiens.

- CLEC5A is functionally linked, without direction, to [same complex, shared input] TYROBP.